MNXR184883: reaction in the MetaNetX namespace

Reaction: Aromatic-L-Amino-Acids (MNXM1101018) + Carboxylates (MNXM496984) = an N-acyl-L-amino acid (MNXM5839) + H2O (WATER)
Not balanced or not checked.

The same reaction in each source database:
- ModelSEED rxn42959: H2O + N-Acyl-L-amino acid = Carboxylates + Aromatic-L-Amino-Acids
